2-hydroxy-9-cis-octadecenoic acid
Homo sapiens, Comparative Toxicogenomics Database, MeSH C497101

2-hydroxy-9-cis-octadecenoic acid results in decreased expression of mRNA:
- CCND3, CDK2, CDK4, E2F1 (PMID 16027227)

2-hydroxy-9-cis-octadecenoic acid results in decreased expression of protein:
- CCND3, CDK2, CDK4, E2F1 (PMID 16027227)

2-hydroxy-9-cis-octadecenoic acid results in increased expression of mRNA:
- CCND1, CCNE1 (PMID 16027227)

2-hydroxy-9-cis-octadecenoic acid results in decreased phosphorylation of protein:
- RB1 (PMID 16027227)
